Data on one enzyme class from the literature (BRENDA) (part 12 of 15)
Reaction: 2 L-arginine + 2 NADPH + 2 H+ + 2 O2 = 2 Nomega-hydroxy-L-arginine + 2 NADP+ + 2 H2O

Source tissue (continued):
- neuron; Mus musculus, Homo sapiens, Rattus norvegicus, Cricetulus griseus, Bos taurus, Holothuria arguinensis [Foerstermann 1994, Demady 2001, Wang 2005, Xia 2006, Ghosh 2006, Ishii 2006, Wei 2008, Ilagan 2008, Novaretti 2010, Vaughan 2010, Sobolewska-Stawiarz 2014, Yokom 2014, Dai 2017, Marquet 2020]
- neuron (amacrine); Lithobates pipiens [Soto 2006]
- neuron (central nervous system, natural variant with 105-amino acid deletion in the heme-binding domain); Mus musculus [Iwasaki 1999]
- neuron (comparison of endothelial and neuronal isoform); Bos taurus [Ingledew 2005]
- neuron (isozyme NOS1); Homo sapiens [Chen 2007]
- neuron (nNOS); Oreochromis mossambicus x niloticus [Wang 2007a]
- neuron (neuronal NOS, nNOS); Mus musculus, Rattus norvegicus [Langnaese 2007]
- neuron (neurons of several nuclei of the hypothalamus, such as the arcuate nucleus (ARC) and paraventricular nucleus (PVN)); Rattus norvegicus [Hristov 2019]
- neuron (nitrergic neurons in the rat stomach, the myenteric cell bodies have single axons, type I morphology and a wide range of sizes. Nitrergic terminals do not provide baskets of terminals around myenteric neurons. The nitrergic neuron populations in the stomach supply the muscle layers and intramural arteries, but, unlike in the intestine, gastric interneurons do not express nNOS); Rattus norvegicus [Di Natale 2022]
- neuron (peripheral nitrergic nerves, isoform I); Homo sapiens, Rattus norvegicus, Sus scrofa [Foerstermann 1994]
- neuron (the NADPH-d histochemistry stains a selective population of neurons in the brain. The staining allows the visualization of the dendritic tree, resembling a Golgi impregnation, and the cells are distributed sparsely in the cortical tissue, allowing their unbiased identification and reconstruction, quantitative analysis, overview); Rattus norvegicus [Freire 2020]
- neuronal cell line (NOS1); Mammalia [Wu 2009]
- neuropil (of central ganglia); Lymnaea stagnalis [Nacsa 2015]
- neutrophil (of central ganglia); Helix pomatia [Nacsa 2015]
- neutrophil (peritoneal polymorphonuclear); Rattus norvegicus [Yui 1991b, Kosuga 1990]
- neutrophil (polymorphonuclear); Rattus norvegicus [Yui 1991b, Kosuga 1990]
- neutrophil (polymorphonuclear neutrophils, PMN); Rattus norvegicus [Saini 2006]
- odontoblast (from rats at different ages. Odontoblasts are strongly stained for NADPH-d. The staining intensity of odontoblasts near the future cusp and root is higher than that of other locations of the first molar. Odontoblasts in the first molar from 3-month-old rats are also positive for NADPH-d staining. Odontoblasts in the first molar from 8-month-old rats are weakly positive for NADPH-d staining. Semiquantitative evaluation results of NADPH-d staining suggests that NOS may be involved in the differentiation and function of odontoblasts); Rattus norvegicus [Yan 2021]
- olfactory bulb (nNOS); Oreochromis mossambicus x niloticus [Wang 2007a]
- optic nerve; Lithobates pipiens [Soto 2006]
- osphradium (high expression); Stramonita haemastoma [Cioni 2012]
- pancreas; Bos taurus [Foerstermann 1994, Nam 1998]
- pancreas (islet cells, isoform I); Homo sapiens, Rattus norvegicus, Sus scrofa [Foerstermann 1994]
- papilla; Holothuria arguinensis [Marquet 2020]
- paraventricular nucleus; Rattus norvegicus [Hristov 2019]
- peripheral blood mononuclear cell (constitutive expression of full length nitric oxide synthase isoforms with the highest expression of inducible nitric oxide synthase in comparison to neuronal nitric oxide synthase and endothelial nitric oxide synthase); Homo sapiens [Saluja 2011]
- peripheral nervous system; Holothuria arguinensis [Marquet 2020]
- peritoneum; Rattus norvegicus [Yui 1991b, Kosuga 1990]
- pituitary gland; Rattus norvegicus, Bos taurus [Ohshima 1992, Wolff 1992]
- placenta; Homo sapiens [Guerby 2021]
- pons; Felis catus [Cote 1996]
- radial nerve cord; Holothuria arguinensis [Marquet 2020]
- RAW-264.7 cell; Mus musculus [Lee 2008, Yan 2020]
- renal inner medulla; Rattus norvegicus [Sullivan 2008]
- retina (constitutive, soluble form); Rattus norvegicus [Sheng 1996]
- retina (distribution, overview, in retinorecipient tectal layer, before and after axotomy and fibroblast growth factor-2 application); Lithobates pipiens [Soto 2006]
- retinal ganglion cell; Lithobates pipiens [Soto 2006]
- skeletal muscle; Rattus norvegicus [Tirapelli 2008]
- skin (n the skin, eNOS is present in the epidermal layer, hair follicles and also in the endothelial cells lining the blood vessels); Mus musculus [Dooley 2008]
- smooth muscle; Rattus norvegicus [Foerstermann 1994]
- smooth muscle (isozyme NOS3); Homo sapiens [Chen 2007]
- spinal cord (isoform I); Homo sapiens, Rattus norvegicus, Sus scrofa [Foerstermann 1994]
- spinal cord (lumbar spinal cord); Felis catus [Maisky 2016]
- spinal cord (nNOS, nerve cell bodies and neuronal fibers); Oreochromis mossambicus x niloticus [Wang 2007a]
- spleen (iNOS); Oreochromis mossambicus x niloticus [Wang 2007a]
- spleen (red pulp, eosinophils and neutrophils, isoform II); Mus musculus, Homo sapiens, Rattus norvegicus [Foerstermann 1994]
- stomach (nitrergic neurons in the rat stomach comprising similar proportions of myenteric neurons, about 30%, in all gastric regions, e.g. the longitudinal, circular and oblique layers of the external muscle, the muscularis mucosae and arteries within the gastric wall); Rattus norvegicus [Di Natale 2022]
- substantia nigra; Homo sapiens [Aquilano 2008]
- sympathetic ganglion (isoform I); Homo sapiens, Rattus norvegicus, Sus scrofa [Foerstermann 1994]
- T-lymphocyte; Homo sapiens [Ibiza 2008]
- tanycyte; Rattus norvegicus [Hristov 2019]
- tectum mesencephali (distribution, overview, before and after axotomy and fibroblast growth factor-2 application); Lithobates pipiens [Soto 2006]
- tentacle (high expression in cephalic tentacle); Stramonita haemastoma [Cioni 2012]
- tentacle (main nervous structures (buccal nerve and nerve plate) in the bud of the tentacle); Holothuria arguinensis [Marquet 2020]
- testis (NADPH-diaphorase activity is found in the midpiece of the spermatozoa tail and epithelial cells of all intratesticular and excurrent ducts analyzed, except for nonciliated cells of the efferent ductules. Immunostaining shows cell-specific localization in the efferent ductules and region- and cell-specific localization in the epididymal duct); Felis catus [Liman 2016]
- testis (eNOS immunoreactivity is detected in germ cells, Sertoli cells, Leydig cells and vascular endothelial cells of the testis); Rattus norvegicus [Oktem 2009]
- testis (iNOS positive cells are detected in seminiferous epithelial cells, especially in germ cells of the testis); Rattus norvegicus [Oktem 2009]
- thalamus; Felis catus [Cote 1996]
- tube feet; Holothuria arguinensis [Marquet 2020]
- umbilical vein endothelium (i.e. HUVEC cells); Homo sapiens [Fish 2005]
- ureter; Ovis aries [Garcia-Pascual 1996]
- urethra; Ovis aries [Garcia-Pascual 1996]
- urinary bladder endothelial cell; Rattus norvegicus [Minardi 2008]
- urinary bladder smooth muscle; Rattus norvegicus [Minardi 2008]
- urothelial cell line; Rattus norvegicus [Minardi 2008]
- uterus (three isoforms of nitric oxide synthase are mainly localized in the uterine luminal and glandular epithelium and myometrium, and the intensity of immunostaining for inducible nitric oxide synthase and endothelial nitric oxide synthase increases gradually with temporal development of the postnatal uterus. The total nitric oxide synthase and inducible nitric oxide synthase activities are significantly increased at postnatal days 21 and 35. Although constitutive nitric oxide synthase activity is increased at postnatal day 21, it decreases subsequently at postnatal day 35. Inducible nitric oxide synthase protein expression is significantly increased at postnatal days 21 and 35); Sus scrofa [Li 2013a]

Post-translational modification:
- hemoprotein; Drosophila melanogaster, Rattus norvegicus [Sengupta 2003, Panda 2004]
- flavoprotein; Drosophila melanogaster, Rattus norvegicus, Mus musculus [Sengupta 2003, Wang 2005, Panda 2004]
- glycoprotein (iNOS is N-glycosylated in vitro and in vivo. Mass spectrometry studies identify Asn695 as an N-glycosylation site of murine iNOS, mapping of the iNOS N-glycosylation site. iNOS expressed by LPS- and IFN-gamma-stimulated Raw-264.7 cells can be recognized by concanavalin A (ConA). Glycosylation at Asn695 might suppress inducible nitric oxide synthase activity by disturbing electron transfer); Mus musculus [Yan 2020]
- lipoprotein (in PE placentas, eNOS can be posttranslationally modified by lipid peroxidation-derived aldehydes such as malondialdehyde or as 4-oxononenal (ONE) a highly bioreactive agent, able to inhibit eNOS activity and NO production. They covalently bind to the nucleophilic sulfhydryl and primary amine groups of proteins, forming Schiff bases, Michael adducts and protein crosslinks. The modification of proteins by lipid peroxidation products (LPPs) depends on their nature, expression and conformation, oxidative stress intensity and duration, cell type, local LPP concentration, and generates various biological responses from the expression of protective and adaptive factors to protein dysfunction, inflammation, senescence and apoptosis. The presence of LPPs in PE placentas, could be indicative of their premature senescence, in agreement with the hypothesis that accelerated placental aging is involved in PE pathophysiology via oxidative stress); Homo sapiens [Guerby 2021]
- sumoylation (isoform neuronal nitric oxide synthase is clearly a SUMO-1 target protein both in vitro and at the cellular level. SUMO-1 conjugation of neuronal nitric oxide synthase depends on Ubc9 (E2). The interaction between neuronal nitric oxide synthase and Ubc9 is facilitated by PIASxbeta (E3) and SUMO-1 is deconjugated from neuronal nitric oxide synthase by SENP1 and SENP2); Rattus norvegicus [Watanabe 2011]

Variants:
- construction of a heterodimer with one subunit being His-tagged; Mus musculus [Siddhanta 1996]
- construction of a truncated mutant lacking the terminal half of the C-terminus, i.e. residues from Ile1413 to Ser1429. The mutation has almost no impact on NADP+ release, flavin reduction, flavin autoxidation, heme reduction, reductase activity, or NO synthesis activity, but does prevent an increase in FMN shielding that normally occurs in response to NADPH binding. Additional removal of the C-terminal alpha-helix, residues 1401 to 1412, significantly increases the NADP+ release rate, flavin autoxidation, and NADPH oxidase activity, and causes hyper-deshielding of the FMN cofactor associated with increased reductase activity and slightly diminished heme reduction and NO synthesis. Further removal of residues downstream from Gly1396, a full C-terminus truncation, amplifies the aforementioned effects and in addition altered NADP+ interaction with FAD, relieves the kinetic suppression on flavin reduction, and further diminishes heme reduction and NO synthesis; Rattus norvegicus [Tiso 2007]
- construction of eNOS and of iNOS knockout mice, phenotype, overview; Mus musculus [Carrier 2007]
- deletion of the autoinhibitory domain doubles the maximum calmodulin-dependent enzyme activity and decreases the EC50(Ca2+) values for calmodulin binding and calmodulin-dependent enzyme activation; Bos taurus [Tran 2008]
- enhancement of nitric oxide production by association of neuronal nitric oxide synthase with N-methyl-D-aspartate receptors via postsynaptic density 95 proteins in genetically engineered Chinese hamster ovary cells, method development and quantitative analysis, overview; Cricetulus griseus [Ishii 2006]
- generation of mice chimeric for iNOS expression, wild-type animals receive bone marrow cells from CD45.1-expressing congenic wild-type mice, resulting in three different chimeric strains, phenotype with induced colitis, overview; Mus musculus [Krieglstein 2007]
- knock out mice deficient for the splice-isoform alpha of neuronal nitric oxide synthase display residual nitric oxide synthase activity and immunosignal; Mus musculus [Langnaese 2007]
- knock out mice deficient for the splice-isoform alpha of neuronal nitric oxide synthase display residual nitric oxide synthase activity and immunosignal, phenotype, overview; Rattus norvegicus [Langnaese 2007]
- monomers encoding NOS oxygenase domain lacking the N-terminal 114 residues, His-tagged, expression in Escherichia coli; Mus musculus [McMillan 2000]
- mutant DELTA296nNOS, missing N-terminal leader sequence, no impact on enzyme structure or catalysis, mutant DELTA349nNOS, missing N-terminal leader sequence plus three core motifs, weaker dimer interaction, slowerferric heme production, 10fold poorer affinity towards L-arginine; Rattus norvegicus [Panda 2003]
- naturally occuring neuronal mutant with a 105-amino acid deletion in the heme-binding domain as a result of in-frame mutation by specific alternative splicing, contains heme, but shows no L-arginine and NADPH-dependent citrulline-forming activity in presence of Ca2+-promoted calmodulin; Mus musculus [Iwasaki 1999]
- the DELTAG810 mutant enzyme shows strongly reduced activity towards nitric oxide synthesis and NADPH oxidation compared to the wild type enzyme; Rattus norvegicus [Li 2008]
- C415A (contains no heme, no bound tetrahydrobiopterin, unable to oxidize NADPH and to synthezise nitric oxide, unaltered ability to reduce cytochrome c); Mus musculus [Richards 1996]
- C415H (contains nearly no heme, no bound tetrahydrobiopterin, unable to oxidize NADPH and to synthezise nitric oxide, unaltered ability to reduce cytochrome c); Mus musculus [Richards 1996]
- C563R (interdomain electron transfer rate is similar to that of the wildtype); Homo sapiens [Li 2012b]
- D1393E (normal composition, spectral properties and binding of cofactors, substrates and calmodulin, slower NADPH-dependent cytochrome c and ferricyanide reductase activity); Rattus norvegicus [Panda 2004]
- D1393N (normal composition, spectral properties and binding of cofactors, substrates and calmodulin, slower NADPH-dependent cytochrome c and ferricyanide reductase activity); Rattus norvegicus [Panda 2004]
- D1393V (normal composition, spectral properties and binding of cofactors, substrates and calmodulin, slower NADPH-dependent cytochrome c and ferricyanide reductase activity); Rattus norvegicus [Panda 2004]
- D597N/M336V (mutant of nNOS, the Ki values for the nNOS double mutant increase for all inhibitors but the mutant still binds these inhibitors better than eNOS); Homo sapiens [Igarashi 2009]
- DELTAG810 (deletion changes redox behaviour of mutant. In the early stage of flavin reduction, similar to the case of wild-type, the hydroquinone FADH2-FMN quickly converts to the disemiquinone and does not accumulate. Since more FADH2-FMN is generated and not consumed quickly enough, the decreased flavin absorption band of FADH2-FMN will blur the isosbestic point after 100 ms, most likely due to a slower two-electron reduction of FMN in the mutant); Rattus norvegicus [Li 2013b]
- E298D (comparable to wild-type in heme and flavin content, in affinity to calmodulin and dimerization); Homo sapiens [Golser 2003]
- G2A (the mutant is defective in activity and cellular localization); Homo sapiens [Ibiza 2008]
- I224V (little effect on binding of L-arginie, tetrahydrobiopterin or in electronic properties); Bacillus subtilis [Wang 2004]
- I224V (mutation does not greatly alter binding of Arg, (6R)-tetrahydrobiopterin, or alter the electronic properties of the heme or various heme-ligand complexes. I224V displays three heme transitions involving four species as typically occurs in wild-type NOS, the beginning ferrous enzyme, a ferrous-dioxy (FeIIO2) intermediate, FeIIINO, and an ending ferric enzyme. The rate of each transition is increased relative to wild-type, with FeIIINO dissociation being 3.6 times faster); Bacillus subtilis [Wang 2004]
- N695Q (site-directed mutagenesis, mutating Asn695 to Gln695 yields an iNOS that exhibits greater enzyme activity compared to wild-type. NO produced by N695Q iNOS-transformed HEK293 cells is 1.32fold greater than that of N-glycosylated iNOS, the increased enzyme activity of N695Q iNOS in HEK293 cells was caused by loss of N-glycan); Mus musculus [Yan 2020]
- R536E (mutant constructed to disrupt the bridging calmodulin/nitric oxide synthase interaction. The FMN-heme interdomain electron transfer rate is decreased by 96%); Homo sapiens [Li 2012b]
- S1179D (mutation augments enzyme activity and increases its sensitivity to heat shock protein 90 (Hsp90). Mutation of Ser1179 to aspartic acid plays a dominant role in changing the sensitivity of the enzyme to NADPH.); Bos taurus [Chen 2017]
- S1179D (the phosphomimetic substitution at Ser-1179 doubles maximal synthase activity, partially disinhibits cytochrome c reductase activity, and lowers the EC50(Ca2+) values for calmodulin binding and enzyme activation about 35%); Bos taurus [Tran 2009]
- S562K (inducible nitric oxide synthase mutant in an oxygenase/FMN construct. The interdomain electron transfer rate constant of the mutant is decreased by one third, and its flavin fluorescence intensity per micromole per liter is diminished by approximately 24% suggesting that a positive charge at position 562 destabilizes the hydrogen-bond-mediated nitric oxide synthase/calmodulin alignment, resulting in slower FMN-heme interdomain electron transfer); Homo sapiens [Li 2012b]
- S617D (the phosphomimetic substitution doubles the maximum calmodulin-dependent enzyme activity and decreases the EC50(Ca2+) values for calmodulin binding and enzyme activation compared to the wild type enzyme); Bos taurus [Tran 2008]
- S617D/S1179D (the mutation doubles maximal synthase activity, partially disinhibits cytochrome c reductase activity, and lowers the EC50(Ca2+) values for calmodulin binding and enzyme activation); Bos taurus [Tran 2009]
- S617D/S635D (the maximum calmodulin-dependent synthase activity of S617/635D eNOS is about 2fold higher than the wild type activity); Bos taurus [Tran 2008]
- S635D (the substitution has little or no effect on enzyme activity); Bos taurus [Tran 2008]
- V346I (slower NO-binding and dissociation than wild-type); Mus musculus [Wang 2004]
- V567E (little stability, no enzymic activity); Rattus norvegicus [Moreau 2004]
- V567F (enzymic activity only with N-hydroxy-L-arginine); Rattus norvegicus [Moreau 2004]
- V567L (little production of NO, lower affinity for L-arginine and N-hydroxy-L-arginine than wild-type); Rattus norvegicus [Moreau 2004]
- V567R (little stability, no enzymic activity); Rattus norvegicus [Moreau 2004]
- W457A (increase in Km-value of tetrahydrobiopterin and L-arginine, decrease in NO synthesis activity, slower building of enzyme heme-NO complex and slower reactivity of heme-dioxy intermediate); Mus musculus [Wang 2005]
- W678A (increase in Km-value of tetrahydrobiopterin, decrease in NO synthesis activity, slower building of enzyme heme-NO complex and slower reactivity of heme-dioxy intermediate); Rattus norvegicus [Wang 2005]
- W678F (increase in Km-value of tetrahydrobiopterin, decrease in NO synthesis activity, slower building of enzyme heme-NO complex and slower reactivity of heme-dioxy intermediate); Rattus norvegicus [Wang 2005]

Enzyme: EC 1.14.13.39: nitric-oxide synthase (NADPH).

References:
[Ohshima 1992] Ohshima, H.; Oguchi, S.; Adachi, H.; Iida, S.; Suzuki, H.; Sugimura, T.; Esumi, H. Purification of nitric oxide synthase from bovine brain: immunological characterization and tissue distribution (1992), Biochem. Biophys. Res. Commun., 183, 238-244.
[Yui 1991b] Yui, Y.; Hattori, R.; Kosuga, K.; Eizawa, H.;Hiki, K.; Ohkawa, S.; Ohnishi, K.; Terao, S.; Kawai, C. Calmodulin-independent nitric oxide synthase from rat polymorphonuclear neutrophils (1991), J. Biol. Chem., 266, 3369-3371.
[Kosuga 1990] Kosuga, K.; Yui, Y.; Hattori, R.; Eizawa, H.;Hiki, K.; Kawai, C. Stabilizing factor(s) of nitric oxide (NO) synthetase (1990), Biochem. Biophys. Res. Commun., 172, 705-708.
[Wolff 1992] Wolff, D.J.; Datto, G.A. Identification and characterization of a calmodulin-dependent nitric oxide synthase from GH3 pituitary cells (1992), Biochem. J., 285, 201-206.
[Iwasaki 1999] Iwasaki, T.; Hori, H.; Hayashi, Y.; Nishino, T.; Tamura, K.; Oue, S.; Iizuka, T.; Ogura, T.; Esumi, H. Characterization of mouse nNOS2, a natural variant of neuronal nitric-oxide synthase produced in the central nervous system by selective alternative splicing (1999), J. Biol. Chem., 274, 17559-17566.
[McMillan 2000] McMillan, K.; Adler, M.; Auld, D.S.; Baldwin, J.J.; Blasko, E.; Browne, L.J.; Chelsky, D.; Davey, D.; Dolle, R.E.; Eagen, K.A.; Erickson, S.; Feldman, R.I.; Glaser, C.B.; Mallari, C.; Morrissey, M.M.; Ohlmeyer, M.H.J.; Pan, G.; Parkinson, J.F.; Phillips, G.B.; Polokoff, M.A.; Sigal, N.H.; Vergona, R.; Whitlow, M.; Young, T.A.; Devlin, J.J Allosteric inhibitors of inducible nitric oxide synthase dimerization discovered via combinatorial chemistry (2000), Proc. Natl. Acad. Sci. USA, 97, 1506-1511.
[Siddhanta 1996] Siddhanta, U.; Wu, C.; Abu-Soud, H.M.; Zhang, J.; Ghosh, D.K.; Stuehr, D.J. Heme iron reduction and catalysis by a nitric oxide synthase heterodimer containing one reductase and two oxygenase domains (1996), J. Biol. Chem., 271, 7309-7312.
[Cote 1996] Cote, J.F.; Roberge, A.G. Nitric oxide synthase in cat brain: cofactors - enzyme-substrate interaction (1996), Free Radic. Biol. Med., 21, 109-115.
[Foerstermann 1994] Foerstermann, U.; Closs, E.I.; Pollock, J.S.; Nakane, M.; Schwarz, P.; Gath, I.; Kleinert, H. Nitric oxide synthase isoenzymes. Characterization, purification, molecular cloning, and functions (1994), Hypertension, 23, 1121-1131.
[Nam 1998] Nam, S.W.; Seo, D.W.; Sung, D.S.; Han, J.W.; Hong, S.Y.; Lee, H.W. Nitric oxide synthase from bovine pancreas: purification and characterization (1998), Arch. Pharm. Res., 21, 128-134.
[Garcia-Pascual 1996] Garcia-Pascual, A.; Costa, G.; Labadia, A.; Persson, K.; Triguero, D. Characterization of nitric oxide synthase activity in sheep urinary tract: functional implications (1996), Br. J. Pharmacol., 118, 905-914.
[Sheng 1996] Sheng, H.; Ignarro, L.J. Biochemical and immunohistochemical characterization of nitric oxide synthase in the rat retina (1996), Pharm. Res., 33, 29-34.
[Demady 2001] Demady, D.R.; Jianmongkol, S.; Vuletich, J.L.; Bender, A.T.; Osawa, Y. Agmatine enhances the NADPH oxidase activity of neuronal NO synthase and leads to oxidative inactivation of the enzyme (2001), Mol. Pharmacol., 59, 24-29.
[Richards 1996] Richards, M.K.; Clague, M.J.; Marletta, M.A. Characterization of C415 mutants of neuronal nitric oxide synthase (1996), Biochemistry, 35, 7772-7780.
[Sengupta 2003] Sengupta, R.; Sahoo, R.; Mukherjee, S.; Regulski, M.; Tully, T.; Stuehr, D.J.; Ghosh, S. Characterization of Drosophila nitric oxide synthase: a biochemical study (2003), Biochem. Biophys. Res. Commun., 306, 590-597.
[Ingledew 2005] Ingledew, W.J.; Smith, S.M.; Gao, Y.T.; Jones, R.J.; Salerno, J.C.; Rich, P.R. Ligand, cofactor, and residue vibrations in the catalytic site of endothelial nitric oxide synthase (2005), Biochemistry, 44, 4238-4246.
[Wang 2005] Wang, Z.Q.; Wei, C.C.; Santolini, J.; Panda, K.; Wang, Q.; Stuehr, D.J. A tryptophan that modulates tetrahydrobiopterin-dependent electron transfer in nitric oxide synthase regulates enzyme catalysis by additional mechanisms (2005), Biochemistry, 44, 4676-4690.
[Panda 2003] Panda, K.; Adak, S.; Aulak, K.S.; Santolini, J.; McDonald, J.F.; Stuehr, D.J. Distinct influence of N-terminal elements on neuronal nitric-oxide synthase structure and catalysis (2003), J. Biol. Chem., 278, 37122-37131.
[Panda 2004] Panda, K.; Adak, S.; Konas, D.; Sharma, M.; Stuehr, D.J. A conserved aspartate (Asp-1393) regulates NADPH reduction of neuronal nitric-oxide synthase: implications for catalysis (2004), J. Biol. Chem., 279, 18323-18333.
[Wang 2004] Wang, Z.Q.; Wei, C.C.; Sharma, M.; Pant, K.; Crane, B.R.; Stuehr, D.J. A conserved Val to Ile switch near the heme pocket of animal and bacterial nitric-oxide synthases helps determine their distinct catalytic profiles (2004), J. Biol. Chem., 279, 19018-19025.
[Moreau 2004] Moreau, M.; Takahashi, H.; Sari, M.A.; Boucher, J.L.; Sagami, I.; Shimizu, T.; Mansuy, D. Importance of valine 567 in substrate recognition and oxidation by neuronal nitric oxide synthase (2004), J. Inorg. Biochem., 98, 1200-1209.
[Golser 2003] Golser, R.; Gorren, A.C.; Mayer, B.; Schmidt, K. Functional characterization of Glu298Asp mutant human endothelial nitric oxide synthase purified from a yeast expression system (2003), Nitric Oxide, 8, 7-14.
[Xia 2006] Xia, Y.; Berlowitz, C.O.; Zweier, J.L. PIN inhibits nitric oxide and superoxide production from purified neuronal nitric oxide synthase (2006), Biochim. Biophys. Acta, 1760, 1445-1449.
[Soto 2006] Soto, I.; Lopez-Roca, T.; Blagburn, J.M.; Blanco, R.E. Changes in nNOS and NADPH diaphorase in frog retina and tectum after axotomy and FGF-2 application (2006), Brain Res., 1103, 65-75.
[Chen 2007] Chen, K.; Popel, A.S. Vascular and perivascular nitric oxide release and transport: Biochemical pathways of neuronal nitric oxide synthase (NOS1) and endothelial nitric oxide synthase (NOS3) (2007), Free Radic. Biol. Med., 42, 811-822.
[Fish 2005] Fish, J.E.; Matouk, C.C.; Rachlis, A.; Lin, S.; Tai, S.C.; DAbreo, C.; Marsden, P.A. The expression of endothelial nitric-oxide synthase is controlled by a cell-specific histone code (2005), J. Biol. Chem., 280, 24824-24838.
[Ghosh 2006] Ghosh, D.K.; Holliday, M.A.; Thomas, C.; Weinberg, J.B.; Smith, S.M.; Salerno, J.C. Nitric-oxide synthase output state. Design and properties of nitric-oxide synthase oxygenase/FMN domain constructs (2006), J. Biol. Chem., 281, 14173-14183.
[Saini 2006] Saini, R.; Patel, S.; Saluja, R.; Sahasrabuddhe, A.A.; Singh, M.P.; Habib, S.; Bajpai, V.K.; Dikshit, M. Nitric oxide synthase localization in the rat neutrophils: immunocytochemical, molecular, and biochemical studies (2006), J. Leukoc. Biol., 79, 519-528.
[Ishii 2006] Ishii, H.; Shibuya, K.; Ohta, Y.; Mukai, H.; Uchino, S.; Takata, N.; Rose, J.A.; Kawato, S. Enhancement of nitric oxide production by association of nitric oxide synthase with N-methyl-D-aspartate receptors via postsynaptic density 95 in genetically engineered Chinese hamster ovary cells: real-time fluorescence imaging using nitric oxide sensiti (2006), J. Neurochem., 96, 1531-1539.
[Krieglstein 2007] Krieglstein, C.F.; Anthoni, C.; Cerwinka, W.H.; Stokes, K.Y.; Russell, J.; Grisham, M.B.; Granger, D.N. Role of blood- and tissue-associated inducible nitric-oxide synthase in colonic inflammation (2007), Am. J. Pathol., 170, 490-496.
[Tiso 2007] Tiso, M.; Tejero, J.; Panda, K.; Aulak, K.S.; Stuehr, D.J. Versatile regulation of neuronal nitric oxide synthase by specific regions of its C-terminal tail (2007), Biochemistry, 46, 14418-14428.
[Tirapelli 2008] Tirapelli, C.R.; Fukada, S.Y.; Yogi, A.; Chignalia, A.Z.; Tostes, R.C.; Bonaventura, D.; Lanchote, V.L.; Cunha, F.Q.; de Oliveira, A.M. Gender-specific vascular effects elicited by chronic ethanol consumption in rats: a role for inducible nitric oxide synthase (2008), Br. J. Pharmacol., 153, 468-479.
[Langnaese 2007] Langnaese, K.; Richter, K.; Smalla, K.H.; Krauss, M.; Thomas, U.; Wolf, G.; Laube, G. Splice-isoform specific immunolocalization of neuronal nitric oxide synthase in mouse and rat brain reveals that the PDZ-complex-building nNOSalpha beta-finger is largely exposed to antibodies (2007), Dev. Neurobiol., 67, 422-437.
[Wang 2007a] Wang, W.S.; Hung, S.W.; Lin, Y.H.; Tu, C.Y.; Wong, M.L.; Chiou, S.H.; Shieh, M.T. Purification and localization of nitric oxide synthases from hybrid tilapia (Nile tilapia x Mozambique tilapia) (2007), J. Aquat. Anim. Health, 19, 168-178.
[Wei 2008] Wei, C.C.; Wang, Z.Q.; Tejero, J.; Yang, Y.P.; Hemann, C.; Hille, R.; Stuehr, D.J. Catalytic reduction of a tetrahydrobiopterin radical within nitric-oxide synthase (2008), J. Biol. Chem., 283, 11734-11742.
[Ilagan 2008] Ilagan, R.P.; Tiso, M.; Konas, D.W.; Hemann, C.; Durra, D.; Hille, R.; Stuehr, D.J. Differences in a conformational equilibrium distinguish catalysis by the endothelial and neuronal nitric-oxide synthase flavoproteins (2008), J. Biol. Chem., 283, 19603-19615.
[Carrier 2007] Carrier, E.; Brochu, I.; de Brum-Fernandes, A.J.; DOrleans-Juste, P. The inducible nitric-oxide synthase modulates endothelin-1-dependent release of prostacyclin and inhibition of platelet aggregation ex vivo in the mouse (2007), J. Pharmacol. Exp. Ther., 323, 972-978.
[Oktem 2009] Oktem, G.; Altay, B.; Turna, B.; Aktug, H.; Yavasoglu, A.; Yilmaz, O.; Semerci, B. Determination of nitric oxide synthase activity and apoptosis of germ cells in different obstruction models (2009), Acta Histochem., 111, 119-126.
[Tran 2008] Tran, Q.K.; Leonard, J.; Black, D.J.; Persechini, A. Phosphorylation within an autoinhibitory domain in endothelial nitric oxide synthase reduces the Ca2+ concentrations required for calmodulin to bind and activate the enzyme (2008), Biochemistry, 47, 7557-7566.
[Lee 2008] Lee, Y.Z.; Yang, C.W.; Kang, I.J.; Wu, S.H.; Chao, Y.S.; Chern, J.H.; Lee, S.J. Analogues of 2-phenyl-ethenesulfonic acid phenyl ester have dual functions of inhibiting expression of inducible nitric oxide synthase and activating peroxisome proliferator-activated receptor gamma (2008), Bioorg. Med. Chem. Lett., 18, 5676-5679.
[Sullivan 2008] Sullivan, J.; Smart, E.; Pollock, D.; Pollock, J. Influence of salt on subcellular localization of nitric oxide synthase activity and expression in the renal inner medulla (2008), Clin. Exp. Pharmacol. Physiol., 35, 120-125.
[Minardi 2008] Minardi, D.; Ghiselli, R.; Lucarini, G.; Mocchegiani, F.; Filosa, A.; Zizzi, A.; Simonetti, O.; Orlando, F.; Pelliccioni, G.; Parri, G.; Saba, V.; Lo Muzio, L.; Biagini, G.; Montironi, R.; Muzzonigro, G. Activity and expression of nitric oxide synthase in rat bladder after sacral neuromodulation (2008), Int. J. Immunopathol. Pharmacol., 21, 129-135.
[Li 2008] Li, H.; Das, A.; Sibhatu, H.; Jamal, J.; Sligar, S.G.; Poulos, T.L. Exploring the electron transfer properties of neuronal nitric-oxide synthase by reversal of the FMN redox potential (2008), J. Biol. Chem., 283, 34762-34772.
[Tran 2009] Tran, Q.K.; Leonard, J.; Black, D.J.; Nadeau, O.W.; Boulatnikov, I.G.; Persechini, A. Effects of combined phosphorylation at Ser-617 and Ser-1179 in endothelial nitric-oxide synthase on EC50(Ca2+) values for calmodulin binding and enzyme activation (2009), J. Biol. Chem., 284, 11892-11899.
[Igarashi 2009] Igarashi, J.; Li, H.; Jamal, J.; Ji, H.; Fang, J.; Lawton, G.R.; Silverman, R.B.; Poulos, T.L. Crystal structures of constitutive nitric oxide synthases in complex with de novo designed inhibitors (2009), J. Med. Chem., 52, 2060-2066.
[Aquilano 2008] Aquilano, K.; Baldelli, S.; Rotilio, G.; Ciriolo, M.R. Role of nitric oxide synthases in Parkinsons disease: a review on the antioxidant and anti-inflammatory activity of polyphenols (2008), Neurochem. Res., 33, 2416-2426.
[Ibiza 2008] Ibiza, S.; Perez-Rodriguez, A.; Ortega, A.; Martinez-Ruiz, A.; Barreiro, O.; Garcia-Dominguez, C.A.; Victor, V.M.; Esplugues, J.V.; Rojas, J.M.; Sanchez-Madrid, F.; Serrador, J.M. Endothelial nitric oxide synthase regulates N-Ras activation on the Golgi complex of antigen-stimulated T cells (2008), Proc. Natl. Acad. Sci. USA, 105, 10507-10512.
[Dooley 2008] Dooley, A.; Low, S.Y.; Holmes, A.; Kidane, A.G.; Abraham, D.J.; Black, C.M.; Bruckdorfer, K.R. Nitric oxide synthase expression and activity in the tight-skin mouse model of fibrosis (2008), Rheumatology, 47, 272-280.
[Wu 2009] Wu, G.; Bazer, F.W.; Davis, T.A.; Kim, S.W.; Li, P.; Marc Rhoads, J.; Carey Satterfield, M.; Smith, S.B.; Spencer, T.E.; Yin, Y. Arginine metabolism and nutrition in growth, health and disease (2009), Amino Acids, 37, 153-168.
[Novaretti 2010] Novaretti, N.; Padovan-Neto, F.E.; Tumas, V.; da-Silva, C.A.; Del Bel, E.A. Lack of tolerance for the anti-dyskinetic effects of 7-nitroindazole, a neuronal nitric oxide synthase inhibitor, in rats (2010), Braz. J. Med. Biol. Res., 43, 1047-1053.
[Vaughan 2010] Vaughan, D.; Speed, J.; Medve, R.; Andrews, J.S. Safety and pharmacokinetics of NXN-188 after single and multiple doses in five phase I, randomized, double-blind, parallel studies in healthy adult volunteers (2010), Clin. Ther., 32, 146-160.
[Li 2013a] Li, Y.; Zhou, X.; Wei, Q.W.; Huang, R.H.; Shi, F.X. Cell-specific expression and immunolocalization of nitric oxide synthase isoforms and soluble guanylyl cyclase alpha and beta subunits in postnatal porcine uteri (2013), Acta Histochem., 116, 466-473.
[Saluja 2011] Saluja, R.; Jyoti, A.; Chatterjee, M.; Habib, S.; Verma, A.; Mitra, K.; Barthwal, M.K.; Bajpai, V.K.; Dikshit, M. Molecular and biochemical characterization of nitric oxide synthase isoforms and their intracellular distribution in human peripheral blood mononuclear cells (2011), Biochim. Biophys. Acta, 1813, 1700-1707.
[Watanabe 2011] Watanabe, M.; Itoh, K. Characterization of a novel posttranslational modification in neuronal nitric oxide synthase by small ubiquitin-related modifier-1 (2011), Biochim. Biophys. Acta, 1814, 900-907.
[Li 2012b] Li, W.; Fan, W.; Chen, L.; Elmore, B.O.; Piazza, M.; Guillemette, J.G.; Feng, C. Role of an isoform-specific serine residue in FMN-heme electron transfer in inducible nitric oxide synthase (2012), J. Biol. Inorg. Chem., 17, 675-685.
[Cioni 2012] Cioni, C.; Di Patti, M.C.; Venturini, G.; Modica, M.V.; Scarpa, F.; Oliverio, M.; Toni, M. Cellular, biochemical, and molecular characterization of nitric oxide synthase expressed in the nervous system of the prosobranch Stramonita haemastoma (Gastropoda, Neogastropoda) (2012), J. Comp. Neurol., 520, 364-383.
[Li 2013b] Li, H.; Jamal, J.; Chreifi, G.; Venkatesh, V.; Abou-Ziab, H.; Poulos, T.L. Dissecting the kinetics of the NADP(+)-FADH2 charge transfer complex and flavin semiquinones in neuronal nitric oxide synthase (2013), J. Inorg. Biochem., 124, 1-10.
[Maisky 2016] Maisky, V.A.; Mankivska, O.P.; Maznychenko, A.V.; Vlasenko, O.V.; Dovgan, O.V.; Schomburg, E.D.; Steffens, H. NADPH-diaphorase reactivity and Fos-immunoreactivity within the ventral horn of the lumbar spinal cord of cats submitted to acute muscle inflammation (2016), Acta Histochem., 118, 659-664 .
[Nacsa 2015] Nacsa, K.; Elekes, K.; Serfozo, Z. Ultrastructural localization of NADPH diaphorase and nitric oxide synthase in the neuropils of the snail CNS (2015), Micron, 75, 58-66 .
[Liman 2016] Liman, N.; Alan, E. Region-specific localization of NOS isoforms and NADPH-diaphorase activity in the intratesticular and excurrent duct systems of adult domestic cats (Felis catus) (2016), Microsci. Res. Technol., 79, 192-208 .
[Sobolewska-Stawiarz 2014] Sobolewska-Stawiarz, A.; Leferink, N.G.; Fisher, K.; Heyes, D.J.; Hay, S.; Rigby, S.E.; Scrutton, N.S. Energy landscapes and catalysis in nitric-oxide synthase (2014), J. Biol. Chem., 289, 11725-11738 .
[Yokom 2014] Yokom, A.L.; Morishima, Y.; Lau, M.; Su, M.; Glukhova, A.; Osawa, Y.; Southworth, D.R. Architecture of the nitric-oxide synthase holoenzyme reveals large conformational changes and a calmodulin-driven release of the FMN domain (2014), J. Biol. Chem., 289, 16855-16865 .
[Dai 2017] Dai, Y.; Haque, M.M.; Stuehr, D.J. Restricting the conformational freedom of the neuronal nitric-oxide synthase flavoprotein domain reveals impact on electron transfer and catalysis (2017), J. Biol. Chem., 292, 6753-6764 .
[Chen 2017] Chen, Y.; Jiang, B.; Zhuang, Y.; Peng, H.; Chen, W. Differential effects of heat shock protein 90 and serine 1179 phosphorylation on endothelial nitric oxide synthase activity and on its cofactors (2017), PLoS ONE, 12, e0179978 .
[Yan 2020] Yan, J.; Shang, F.F.; He, A.; Hu, S.; Luo, S.; Xia, Y. N-Glycosylation at Asn695 might suppress inducible nitric oxide synthase activity by disturbing electron transfer (2020), Acta Biochim. Biophys. Sin., 52, 1360-1372 .
[Hristov 2019] Hristov, M.; Landzhov, B.; Yakimova, K. Increased NADPH-diaphorase reactivity in the hypothalamic paraventricular nucleus and tanycytes following systemic administration of leptin in rats (2019), Acta Histochem., 121, 690-694 .
[Di Natale 2022] Di Natale, M.R.; Hunne, B.; Liew, J.J.M.; Fothergill, L.J.; Stebbing, M.J.; Furness, J.B. Morphologies, dimensions and targets of gastric nitric oxide synthase neurons (2022), Cell Tissue Res., 388, 19-32 .
[Yan 2021] Yan, T.; Kong, Y.; Fan, W.; Kang, J.; Chen, H.; He, H.; Huang, F. Expression of nitric oxide synthases in rat odontoblasts and the role of nitric oxide in odontoblastic differentiation of rat dental papilla cells (2021), Dev. Growth Differ., 63, 354-371 .
[Freire 2020] Freire, M.A.M.; Lima, R.R.; Nascimento, P.C.; Gomes-Leal, W.; Pereira, A. Effects of methylmercury on the pattern of NADPH diaphorase expression and astrocytic activation in the rat (2020), Ecotoxicol. Environ. Saf., 201, 110799 .
[Marquet 2020] Marquet, N.; Canario, A.; Power, D. Localization and distribution of nitric oxide synthase and other neuronal markers in the podia of Holothuria arguinensis (2020), Invertebr. Biol., 139, e12298 .
[Guerby 2021] Guerby, P.; Tasta, O.; Swiader, A.; Pont, F.; Bujold, E.; Parant, O.; Vayssiere, C.; Salvayre, R.; Negre-Salvayre, A. Role of oxidative stress in the dysfunction of the placental endothelial nitric oxide synthase in preeclampsia (2021), Redox Biol., 40, 101861 .